# EIF2AK1
Organism: Homo sapiens
Identifier: Q9BQI3
Protein name: Eukaryotic translation initiation factor 2-alpha kinase 1

Regulation collected from pathway and interaction resources:
EIF2AK1 (Eukaryotic translation initiation factor 2-alpha kinase 1) acts on EIF2AK1 [HPRD, Kinexus; PMID 12767237]
ELK1 (ETS domain-containing protein Elk-1) induces transcription of EIF2AK1 [NTNU.Curated, TRRUST, DoRothEA confidence D; PMID 19133234]
EP300 (Histone acetyltransferase p300) induces transcription of EIF2AK1 [TRRUST; PMID 19133234]
HDAC1 (Histone deacetylase 1) represses transcription of EIF2AK1 [TRRUST; PMID 19133234]
MZF1 (Myeloid zinc finger 1) represses transcription of EIF2AK1 [ExTRI, NTNU.Curated; PMID 19133234]
Transcription factors without a cited paper, each regulates transcription of EIF2AK1: STAT1 [ARACNe-GTEx, JASPAR, KEGG, PAZAR, DoRothEA confidence A]
Phosphorylation at Thr488 by EIF2AK1 [KEA; PMID 12767237]

Intercellular roles and location: intracellular, receptor